hs3st3l (ZFIN:ZDB-GENE-070202-6)
GO-CAM causal activity model. Organism: Danio rerio.

Annotated activities:
- hs3st3l acts causally upstream of or within cilium organization [mutant phenotype: PMID 23946439]
- hs3st3l acts causally upstream of or within cilium assembly [mutant phenotype: PMID 23946439]
- hs3st3l acts causally upstream of or within symbiont entry into host cell [direct assay: PMID 25142596]
- hs3st3l acts causally upstream of or within cilium movement [mutant phenotype: PMID 23946439]